Text mining of the figure suggests these Homo sapiens genes: WNT9A, WNT7A, KDR, WNT5B, WNT2B, WNT11, WNT1, NUMB, WNT9B, WNT16, WNT6, WNT7B, WNT8A, WNT10B, WNT8B, NOTCH4, WNT3A, WNT2, WNT4, NOTCH3, NOTCH1, WNT5A, WNT10A, NOTCH2, WNT3

Caption: Shown are the changes in the signaling pathways during the first 24 hours of blast colony development. Both Wnt and Numb are indicated as active in the isolated Flk-1+ population (0h) as well as in the 12 hour colonies. The Notch pathway is not active in the starting Flk-1 population, but is activated within the first 12 hours of colony growth. The activation of Notch induces different Wnt inhibitors, which in turn inhibits the Wnt pathway by 24 hours. Arrows below the line indicate specification to the primitive erythroid and definitive hematopoietic lineages. The thicker red arrow at 24 hours represents a higher proportion of primitive erythroid progenitors at this stage, whereas the thicker blue arrow at 48 hours depicts an expansion of the definitive lineages.
Paper: NUMB Mediates the Interaction between Wnt and Notch to Modulate Primitive Erythropoietic Specification from the Hemangioblast. Xin Cheng, et al. Development. ;135(20):3447-3458. PMC3039875, Figure 8
Pathway figure: NUMB Mediates the Interaction between Wnt and Notch to Modulate Primitive Erythropoietic Specification from the Hemangioblast.
